NADH dehydrogenase [ubiquinone] iron-sulfur protein 2, mitochondrial (gene NDUFS2, UniProt P17694, BMDBP00099)

Organism: Bos taurus
Type: enzyme
EC: 7.1.1.2
General function: Energy production and conversion
Specific function: Core subunit of the mitochondrial membrane respiratory chain NADH dehydrogenase (Complex I) that is believed to belong to the minimal assembly required for catalysis. Complex I functions in the transfer of electrons from NADH to the respiratory chain. The immediate electron acceptor for the enzyme is believed to be ubiquinone.

Associated metabolites:
Iron; NAD; Ubiquinol; QH2; NADH; Ubiquinone; Quinone; Ubiquinol-6